Text mining of the figure suggests these Homo sapiens genes: MST1, LATS1, YAP1

Caption: Cartoon comparing canonical Hippo signaling with signaling by Legionella LegK7. In the canonical Hippo pathway, MST1 phosphorylates the NTE (T12 and T35) of MOB1A to promote formation of the MOB1A–LATS1 kinase complex. The activated MOB1A–LATS1 kinase complex phosphorylates the transcriptional regulators YAP1/TAZ, which results in degradation or cytoplasmic retention of YAP1/TAZ and, consequently, expression of genes involved in cell proliferation or differentiation. During infection, L. pneumophila translocates the effector kinase LegK7 into host cells where it directly phosphorylates T12 and T35 on the NTE of MOB1A. Similar to LATS1, LegK7 interacts with phosphorylated MOB1A and becomes highly active. LegK7 exploits the NTE of MOB1A to recruit downstream substrates, possibly YAP1, for further phosphorylation and manipulates the conserved Hippo pathway to promote infection.
Paper: The Legionella kinase LegK7 exploits the Hippo pathway scaffold protein MOB1A for allostery and substrate phosphorylation. Pei-Chung Lee, et al. Proc Natl Acad Sci U S A. 2020 Jun 23;117(25):14433-14443. PMC7322029, Fig. 7
Pathway figure: Cartoon comparing canonical Hippo signaling with signaling by Legionella LegK7
